A drug group

## Class
Neuropsychiatric agent

Name of this drug group: Selective norepinephrine reuptake inhibitor (NRI)
KEGG drug group DG03085

## Members
D05200  Nomifensine maleate (USAN)
Viloxazine
D08673  Viloxazine (INN)
D02572  Viloxazine hydrochloride (USAN)  <US>
Reboxetine
D08472  Reboxetine (INN)
D02573  Reboxetine mesylate (USAN)
Dexamfetamine
D03740  Dextroamphetamine (USAN); Dexamfetamine (INN)  <US>
D02078  Dextroamphetamine sulfate (USP)  <US>
Atomoxetine
D07473  Atomoxetine (USP/INN)
D02574  Atomoxetine hydrochloride (JAN/USP)  <JP/US>
Guanethidine
D08030  Guanethidine (INN)
D02237  Guanethidine sulfate (USAN)
D04382  Guanethidine monosulfate (USP); Guanethidine sulfate (JP18)
Phendimetrazine
D08347  Phendimetrazine (INN)
D02080  Phendimetrazine tartrate (USP)  <US>
D08348  Phendimetrazine hydrochloride
Esreboxetine
D09340  Esreboxetine (USAN/INN)
D09341  Esreboxetine succinate (USAN)
Edivoxetine
D09890  Edivoxetine (USAN/INN)
D09891  Edivoxetine hydrochloride (USAN)
D02704  Tampramine fumarate (USAN)
D04473  Hydroxyamphetamine hydrobromide (USP)
D04781  Lortalamine (USAN/INN)
D05120  Napitane mesylate (USAN)
D05173  Nisoxetine (USAN/INN)
D05284  Oxaprotiline hydrochloride (USAN)
D05997  Talopram hydrochloride (USAN)
D06004  Tandamine hydrochloride (USAN)
